Reaction: Coniferonyl-coa + 1-Acyl-sn-glycero-3-phosphoethanolamine (18:1(9Z)) = Phosphatidylethanolamine (18:1(9Z)/18:4(5Z,9Z,12Z,15Z)) + CoA
Not balanced or not checked.
Compounds:
- Coniferonyl-coa (MNXM145706; biggM:cacoa)
- 1-Acyl-sn-glycero-3-phosphoethanolamine (18:1(9Z)) (MNXM145880; biggM:1agpe1819Z)
- Phosphatidylethanolamine (18:1(9Z)/18:4(5Z,9Z,12Z,15Z)) (MNXM146216; biggM:pe1819Z1845Z9Z12Z15Z)
- CoA (MNXM727276; chebi:57287), C21H32N7O16P3S, charge -4, SMILES CC(C)(COP(=O)([O-])OP(=O)([O-])OC[C@H]1O[C@@H](N2C=NC3=C2N=CN=C3N)[C@H](O)[C@@H]1OP(=O)([O-])[O-])[C@@H](O)C(=O)NCCC(=O)NCCS

The same reaction in each source database:
- BiGG: Coenzyme A + Phosphatidylethanolamine (18:1(9Z)/18:4(5Z,9Z,12Z,15Z)) = 1-Acyl-sn-glycero-3-phosphoethanolamine (18:1(9Z)) + Coniferonyl-coa
- ModelSEED: 1-Acyl-sn-glycero-3-phosphoethanolamine (18:1(9Z)) + coniferonyl-coa = CoA + phosphatidylethanolamine (18:1(9Z)/18:4(5Z,9Z,12Z,15Z))

Names: 1-acylglycerophosphoethanolamine O-acyltransferase (18:1(9Z)/18:4(5Z,9Z,12Z,15Z)); R_1AGPEAT1819Z1845Z9Z12Z15Z

Source identifiers: BiGG 1AGPEAT1819Z1845Z9Z12Z15Z, ModelSEED rxn35153
MetaNetX MNXR94708
